MetaCyc pathway: ricinoleate biosynthesis

4 reactions in ModelSEED biochemistry, ordered through shared intermediates.

1. rxn40704 | unnamed reaction | 2-Lysophosphatidylcholines + 12-hydroxy-9-octadecenoyl-CoA <=> CoA + 1-ACYL-2-S-12-HYDROXYOLEOYL-SN-GLYCE | EC 2.3.1.23
2. rxn47511 | unnamed reaction | CDPcholine + 1-acyl-2-oleoyl-glyceride <=> CMP + H+ + 1-ACYL-2-OLEOYL-SN-GLYCERO-3-PHOSPHOCHOL
3. rxn20575 | 1-acyl-2-oleoyl-sn-glycero-3-phosphocholine,NADH:oxygen oxidoreductase (12-hydroxylating) | NADH + O2 + H+ + 1-ACYL-2-OLEOYL-SN-GLYCERO-3-PHOSPHOCHOL <=> H2O + NAD + 1-ACYL-2-S-12-HYDROXYOLEOYL-SN-GLYCE | EC 1.14.13.26
4. rxn44138 | unnamed reaction | O2 + 2 H+ + 1-ACYL-2-OLEOYL-SN-GLYCERO-3-PHOSPHOCHOL + 2 FERROCYTOCHROME-B5 <=> H2O + 1-ACYL-2-S-12-HYDROXYOLEOYL-SN-GLYCE + 2 FERRICYTOCHROME-B5

Classes: Hydroxylated Fatty Acid Biosynthesis; Unsaturated Fatty Acid Biosynthesis; Fatty Acid Biosynthesis; Fatty Acid and Lipid Biosynthesis